Reaction: MONOMER-58 (MNXM570845) = PD00364 (MNXM588831) + salicylate (MNXM730078)
Not balanced or not checked.
Compounds:
- MONOMER-58 (MNXM570845; seedM:cpd29349)
- PD00364 (MNXM588831; seedM:cpd29459)
- salicylate (MNXM730078; chebi:30762), C7H5O3, charge -1, SMILES O=C([O-])C1=C(O)C=CC=C1

The same reaction in each source database:
- ModelSEED: SALC + PD00364 = MONOMER-58

Names: RXN0-290.c

Source identifiers: ModelSEED rxn28637
MetaNetX MNXR178410
